D-tagatose 6-phosphate degradation in Shigella sonnei (strain Ss046)

Class: Carbohydrate metabolism

Sub-pathway: D-glyceraldehyde 3-phosphate and glycerone phosphate from D-tagatose 6-phosphate
Step 2 of 2: D-tagatose-1,6-bisphosphate aldolase subunit GatY, gene gatY (SSON_2144), UniProt Q3Z0B4, EC 4.1.2.40
  D-tagatofuranose 1,6-bisphosphate = D-glyceraldehyde 3-phosphate + dihydroxyacetone phosphate [RHEA:22948]
  Cofactors: Zn(2+)
  Evidence for the pathway: by sequence model
